Primidone
Homo sapiens, Comparative Toxicogenomics Database, MeSH D011324

Primidone results in decreased activity of protein:
- ABCC2, CYP3A4, SLC10A1, SLCO1B1, SLCO1B3, UGT1A3, UGT2B7 (PMID 39023798)
- ABCB11 (PMID 28437613)
- PON1 (PMID 28032682)

Primidone results in increased expression of mRNA:
- IL1A, IL24 (PMID 32816093)
- S100A8, S100A9 (PMID 28138970)

Primidone results in increased expression of protein:
- F3 (PMID 25569083)

Primidone results in decreased expression of mRNA:
- SLPI (PMID 32816093)
